Automatic matches of the figure's words to Homo sapiens gene names (unchecked): IRS1, RICTOR, DEPTOR, MTOR, TTI1, MLST8, RAC1, PDK1, TSC2, TSC1, TBC1D7, RHEB, POLI, MAF1, EIF4E, ELF3, PDCD4, EEF2K, EIF4B
Automatic matches of the figure's words to Mus musculus gene names (unchecked): Irs1, Rictor, Deptor, Mtor, Tti1, Mlst8, Rac1, Pdk1, tm, Hm, Tsc2, Tsc1, Tbc1d7, Rheb, Poli, Maf1, Eif4e, Elf3, Pdcd4, Eef2k, Eif4b

Caption: Figure 1. Pathway upstream and downstream of mTOR complexes in response to insulin/IGF stimulation and the regulation of protein synthesis by mTORC1. Insulin/IGF activates mTORC1 through IRS-PI3K-PKB pathway which in turn inhibits the GAP activity of TSC complex toward Rheb, allowing Rheb to activate mTORC1. How PI3K leads to mTORC2 activation remains to be investigated. mTORC2’s downstream targets include PKB, PKC and SGK. mTORC1 may regulate several steps in mRNA translation through its substrates S6K (and its own substrates) and 4E-BP1/2. For instance, eIF3, eIF4B, PDCD4 and eIF4E are implicated in the initiation step of translation, whereas eEF2K is involved in translation elongation. mTORC1 also positively regulates ribosome biogenesis, and this can be mediated through the activation of RNA polymerases and the processing of 47S pre-rRNA. Black arrows: positive effect or activation; red lines: phosphorylation events causing a negative effect or inactivation; discontinuous orange lines: an inhibitory mechanism inactivated in response to upstream stimulation. We indicate all the proteins reported to associate with mTORC1/2, but do not intend to imply all are necessarily associated simultaneously.
Paper: Signaling crosstalk between the mTOR complexes. Jianling Xie, et al. Translation (Austin). 2014;2(1):e28174. PMC4705829, F1
Pathway figure: Signaling crosstalk between the mTOR complexes
